NUP192 (SGD:S000003576)
Organism: Saccharomyces cerevisiae S288C
Type: Gene Ontology causal activity model

Annotated activities:
- NUP192 acts in nuclear pore organization [mutant phenotype: PMID 10428845]
- NUP192 acts in regulation of nucleocytoplasmic transport [mutant phenotype: PMID 23499021]
- NUP192 has structural constituent of nuclear pore [mutant phenotype: PMID 10428845]
Other statements:
- NUP192 (located in nucleus) [high throughput direct assay: PMID 26928762]
- NUP192 (part of nuclear pore inner ring) [direct assay: PMID 18046406]
- NUP192 (part of nuclear pore) [direct assay: PMID 10684247]